EC 2.4.1.17: glucuronosyltransferase (BRENDA) (part 8 of 18)

Hara, Y.; Nakajima, M.; Miyamoto, K.; Yokoi, T. Morphine glucuronosyltransferase activity in human liver microsomes is inhibited by a variety of drugs that are co-administered with morphine (2007), Drug Metab. Pharmacokinet., 22, 103-112.
Organisms: Homo sapiens
IC50: 0.031-0.032 mM for diclofenac (IC50 for morphine 3-glucuronide formation: 0.032 mM (noncompetitive), IC50 for morphine 3-glucuronide formation: 0.031 mM (noncompetitive)); 0.037 mM for clomipramine (, IC50 for morphine 3-glucuronide formation: 0.037 mM (mixed type inhibition)); 0.04 mM for clomipramine (IC50 for morphine 3-glucuronide formation: 0.04 mM (noncompetitive)); 0.053 mM for diazepam (IC50 for morphine 3-glucuronide formation: 0.053 mM (noncompetitive)); 0.056 mM for lorazepam (IC50 for morphine 3-glucuronide formation: 0.056 mM (mixed type inhibition)); 0.057 mM for diazepam (IC50 for morphine 3-glucuronide formation: 0.057 mM (noncompetitive)); 0.065 mM for lorazepam (IC50 for morphine 3-glucuronide formation: 0.065 mM (mixed type inhibition)); 0.093 mM for tamoxifen (IC50 for morphine 3-glucuronide formation: 0.093 mM (noncompetitive)); 0.107 mM for tamoxifen (IC50 for morphine 3-glucuronide formation: 0.107 mM (noncompetitive)); 0.109 mM for oxazepam (IC50 for morphine 3-glucuronide formation: 0.109 mM (competitive)); 0.116 mM for imipramine (, IC50 for morphine 3-glucuronide formation: 0.116 mM (mixed type inhibition)); 0.119 mM for oxazepam (IC50 for morphine 3-glucuronide formation: 0.119 mM (mixed type inhibition)); 0.129 mM for imipramine (IC50 for morphine 3-glucuronide formation: 0.129 mM (noncompetitive)); 0.136 mM for amitriptyline (IC50 for morphine 3-glucuronide formation: 0.136 mM (mixed type inhibition)); 0.159 mM for amitriptyline (IC50 for morphine 3-glucuronide formation: 0.159 mM (noncompetitive)); 0.341 mM for mycophenolate (IC50 for morphine 3-glucuronide formation: 0.341 mM (noncompetitive)); 0.368 mM for olanzapine (IC50 for morphine 3-glucuronide formation: 0.368 mM (noncompetitive)); 0.384 mM for tacrolimus (IC50 for morphine 3-glucuronide formation: 0.384 mM (mixed type inhibition)); 0.389 mM for mycophenolate (IC50 for morphine 3-glucuronide formation: 0.389 mM (noncompetitive)); 0.4 mM for tacrolimus (IC50 for morphine 3-glucuronide formation: 0.4 mM (mixed type inhibition)); 0.412 mM for (5alpha)-17-allyl-3,14-dihydroxy-4,5-epoxymorphinan-6-one (IC50 for morphine 3-glucuronide formation: 0.412 mM (noncompetitive)); 0.429 mM for (5alpha)-17-allyl-3,14-dihydroxy-4,5-epoxymorphinan-6-one (IC50 for morphine 3-glucuronide formation: 0.429 mM (competitive)); 0.431 mM for carbamazepine (IC50 for morphine 3-glucuronide formation: 0.431 mM (mixed type inhibition)); 0.456 mM for carbamazepine (IC50 for morphine 3-glucuronide formation: 0.456 mM (mixed type inhibition)); 0.488 mM for tacrolimus (IC50 for morphine 3-glucuronide formation: 0.488 mM (mixed type inhibition))
Localisation: microsome
Source tissue: liver
Application: medicine (some drugs frequently coadministered with morphine (tamoxifen, tacrolimus, diclofenac, carbamazepine, imipramine, clomipramine, amitriptyline, diazepam, lorazepam and oxazepam) extensively inhibit the morphine 3- and 6-glucuronosyltransferase activities of UGT2B7. If patients receive morphine and these drugs simultaneously, the drug-drug interaction may change the levels of morphine and these glucuronides, resulting in altered analgesic efficacy and the risk of side effects)
Names used: UGT2B7

Chouinard, S.; Pelletier, G.; Belanger, A.; Barbier, O. Isoform-specific regulation of uridine diphosphate-glucuronosyltransferase 2B enzymes in the human prostate: differential consequences for androgen and bioactive lipid inactivation (2006), Endocrinology, 147, 5431-5442.
Organisms: Homo sapiens
Protein: UGT2B11 (O75310), UGT2B17 (O75795), UGT2B4 (P06133), UGT2B7 (P16662), UGT2B10 (P36537), UGT2B15 (P54855)
Substrates and products: 12-hydroxyeicosatetraenoic acid + UDP-glucuronate -> ?; 13-hydroxyoctadecadienoic acid + UDP-glucuronate -> ?; 5alpha-androstane-3alpha,17beta-diol + UDP-glucuronate -> ?
Source tissue: LNCaP cell; LNCaP cell (low activity, UGT2B4); LNCaP cell (low activity, UGT2B7); LNCaP cell (UGT2B10); LNCaP cell (UGT2B17); no activity in prostate epithelial cells, UGT2B10; no activity in prostate epithelial cells, UGT2B17; no activity in prostate epithelial cells, UGT2B4; no activity in prostate epithelial cells, UGT2B7; prostate epithelium cell line (androgens do not only affect their own inactivation but also influence the levels of monohydroxy-fatty acids by regulating the expression of UGT2B enzymes in an isoform-specific manner)
Names used: UGT2B10; UGT2B11; UGT2B15; UGT2B17; UGT2B4; UGT2B7; uridine diphosphate-glucuronosyltransferase 2B10; uridine diphosphate-glucuronosyltransferase 2B11; uridine diphosphate-glucuronosyltransferase 2B15; uridine diphosphate-glucuronosyltransferase 2B17; uridine diphosphate-glucuronosyltransferase 2B4; uridine diphosphate-glucuronosyltransferase 2B7

Barre, L.; Fournel-Gigleux, S.; Finel, M.; Netter, P.; Magdalou, J.; Ouzzine, M. Substrate specificity of the human UDP-glucuronosyltransferase UGT2B4 and UGT2B7. Identification of a critical aromatic amino acid residue at position 33 (2007), FEBS J., 274, 1256-1264.
Organisms: Homo sapiens
Protein: UGT2B4 (P06133), UGT2B7 (P16662)
Substrates and products: 17-epiestriol + UDP-glucuronate -> ?; 4-hydroxyestrone + UDP-glucuronate -> ?; hyodeoxycholic acid + UDP-glucuronate -> ?
KM: 0.012 mM for montanoyl-CoA (mutant UGT2B4(Y33L)); 0.021 mM for hyodeoxycholic acid (native UGT2B4); 0.025 mM for hyodeoxycholic acid (native UGT2B4); 0.028 mM for MOCAc-Lys-Arg-Gly-Leu-Tyr-Phe-Ile-Thr-His-Lys(Dnp) (native UGT2B4); 0.029 mM for hyodeoxycholic acid (mutant UGT2B4(Y33L)); 0.039 mM for hyodeoxycholic acid (mutant UGT2B4(Y33F)); 0.042 mM for 17-epiestriol (native UGT2B4); 0.052 mM for 17-epiestriol (native UGT2B4); 0.063 mM for 17-epiestriol (mutant UGT2B4(Y33L)); 0.071 mM for 17-epiestriol (mutant UGT2B4(F33Y)); 0.081 mM for montanoyl-CoA (native UGT2B4); 0.091 mM for hyodeoxycholic acid (mutant UGT2B4(F33Y)); 0.093 mM for 17-epiestriol (mutant UGT2B4(F33L)); 0.117 mM for MOCAc-Lys-Arg-Gly-Leu-Tyr-Phe-Ile-Thr-His-Lys(Dnp) (mutant UGT2B4(Y33F)); 0.131 mM for MOCAc-Lys-Arg-Gly-Leu-Tyr-Phe-Ile-Thr-His-Lys(Dnp) (mutant UGT2B4(F33Y)); 0.159 mM for 17-epiestriol (mutant UGT2B4(Y33F)); 0.173 mM for MOCAc-Lys-Arg-Gly-Leu-Tyr-Phe-Ile-Thr-His-Lys(Dnp) (mutant UGT2B4(F33L))
Variants: F33L (mutation suppresses the activity towards hyodeoxycholic acid, and impairs the glucuronidation of several substrates, including 4-hydroxyestrone and 17-epiestriol); F33Y (activity is similar to wild-type UGT2B4. Tyrosine is found at position 33 of UGT2B7); Y33F (mutation exhibits similar or even somewhat higher activities than wild type UGT2B7. Phenylalanine is found at position 33 of UGT2B4); Y33L (mutation strongly reduces the activity towards all the tested substrates, with the exception of 17-epiestriol)
Cloning: heterologous expression in insect Sf9 cells
Names used: UGT2B4; UGT2B7

Al-Zoughool, M.; Talaska, G. 4-Aminobiphenyl N-glucuronidation by liver microsomes: optimization of the reaction conditions and characterization of the UDP-glucuronosyltransferase isoforms (2006), J. Appl. Toxicol., 26, 524-532.
Organisms: Homo sapiens
Protein: UGT1A9 (O60656), UGT1A4 (P22310)
Substrates and products: UDP-glucuronate + 4-aminobiphenyl -> ?
Activators (+): alamethicin (0.05 mg//g protein, 8fold increase in activity)
Inhibitors (-): hecogenin (competitive)
KM: 0.0588 mM for 4-aminobiphenyl; 0.2275 mM for 4-aminobiphenyl
Localisation: endoplasmic reticulum (inner membrane); microsome
Source tissue: liver
Names used: bilirubin-specific UDPGT isozyme 2; HUG-BR2; UDP-glucuronosyltransferase 1A4; UDP-glucuronosyltransferase 1A9; UDPGT; UGT-1D; UGT1-04; UGT1-9; UGT1.4; UGT1.9; UGT1A4; UGT1A9; UGT1D

Chen, S.; Beaton, D.; Nguyen, N.; Senekeo-Effenberger, K.; Brace-Sinnokrak, E.; Argikar, U.; Remmel, R.P.; Trottier, J.; Barbier, O.; Ritter, J.K.; Tukey, R.H. Tissue-specific, inducible, and hormonal control of the human UDP-glucuronosyltransferase-1 (UGT1) locus (2005), J. Biol. Chem., 280, 37547-37557.
Organisms: Homo sapiens
Protein: UGT1A6 (P19224), UGT1A1 (P22309), UGT1A4 (P22310)
Source tissue: liver (of trangenic mice expressing the UGT1 locus of human. In maternal 14-day post-conception Tg-UGT1 mice, liver UGT1A1, UGT1A4, and UGT1A6 are induced, with the levels returning to near normal by birth. However, maternal liver UGT1A4 and UGT1A6 are dramatically elevated and maintained after birth, indicating that these proteins may play a critical role in maternal metabolism during lactation); liver (of transgenic mice expressing the UGT1 locus of human. In maternal 14-day post-conception Tg-UGT1 mice, liver UGT1A1, UGT1A4, and UGT1A6 are induced, with the levels returning to near normal by birth. However, maternal liver UGT1A4 and UGT1A6 are dramatically elevated and maintained after birth, indicating that these proteins may play a critical role in maternal metabolism during lactation)
Cloning: expression of theUGT 1 locus in transgenic mice provides only a unique opportunity to examine the regulatory properties that control the tissue-specific and xenobiotic receptor-elicited expression patterns of the individual UGT1A genes and also enriches an understanding of how the UGT1 locus may be regulated at times where changes are apparent in the physiological levels of circulating hormones; expression of theUGT1 locus in transgenic mice provides only a unique opportunity to examine the regulatory properties that control the tissue-specific and xenobiotic receptor-elicited expression patterns of the individual UGT1A genes and also enriches an understanding of how the UGT1 locus may be regulated at times where changes are apparent in the physiological levels of circulating hormones
Names used: UGT1A1; UGT1A4; UGT1A6

Sorich, M.J.; McKinnon, R.A.; Miners, J.O.; Smith, P.A. The importance of local chemical structure for chemical metabolism by human uridine 5-diphosphate-glucuronosyltransferase (2006), J. Chem. Inf. Model., 46, 2692-2697.
Organisms: Homo sapiens
Substrates and products: general chemical properties, such as chemical size, shape, flexibility, and hydrophobicity, may be of secondary importance to the steric and electronic character immediately local to the nucleophilic atom. Molecular recognition based on the local structure is likely to be important for the ability of UGT to detoxify chemicals that differ greatly in gross molecular structure

Bichlmaier, I.; Kurkela, M.; Joshi, T.; Siiskonen, A.; Rueffer, T.; Lang, H.; Suchanova, B.; Vahermo, M.; Finel, M.; Yli-Kauhaluoma, J. Isoform-selective inhibition of the human UDP-glucuronosyltransferase 2B7 by isolongifolol derivatives (2007), J. Med. Chem., 50, 2655-2664.
Organisms: Homo sapiens
Protein: UGT2B7 (P16662)
Substrates and products: 1-hydroxy[a]pyrene + UDP-glucuronate -> UDP + benzo[a]pyren-1-yl-alpha-D-glucuronide; 1-naphthol + UDP-glucuronate -> UDP + naphth-1-yl-beta-D-glucuronide; 4-methylumbelliferone + UDP-glucuronate -> UDP + 4-methylumbelliferyl-7-O-beta-D-glucuronide; 4-nitrophenol + UDP-glucuronate -> 4-nitrophenyl beta-D-glucuronide + UDP; epitestosterone + UDP-glucuronate -> UDP + epitestosterone 17-O-glucuronide; scopoletin + UDP-glucuronate -> UDP + scopoletin O-glucuronide
Inhibitors (-): (1R)-1-cyclopropyl-2-methylpropan-1-ol (IC50: 0.0004 mM); (1R)-1-cyclopropylbut-3-en-1-ol (IC50: 0.0004 mM; IC50: 0.0009 mM); (1R)-1-cyclopropylbut-3-ene-1,3-diol (IC50: 0.0004 mM); (1R)-1-cyclopropylethanol (IC50: 0.0005 mM); (1R)-1-cyclopropylprop-2-en-1-ol (IC50: 0.0003 mM); (1R)-1-cyclopropylpropan-1-ol (IC50: 0.0002 mM); (1R)-1-cyclopropylpropane-1,3-diol (IC50: 0.0002 mM); (1R)-2-chloro-1-cyclopropylethanol (IC50: 0.0002 mM); (1S)-1-cyclopropyl-2,2-dimethylpropan-1-ol (IC50: 0.0002 mM); (1S)-1-cyclopropyl-2-methylpropan-1-ol (IC50: 0.0004 mM); (1S)-1-cyclopropylbut-3-en-1-ol (IC50: 0.0002 mM); (1S)-1-cyclopropylethanol (IC50: 0.0007 mM); (1S)-1-cyclopropylprop-2-en-1-ol (IC50: 0.0006 mM); (1S)-1-cyclopropylpropan-1-ol (IC50: 0.0005 mM); (1S)-1-cyclopropylpropane-1,3-diol (IC50: 0.0003 mM); (2-cyclopropylethyl)phosphonic acid (IC50: 0.012 mM); (2E)-3-cyclopropylacrylic acid (IC50: 0.003 mM); (2E)-3-cyclopropylprop-2-en-1-ol (IC50: 0.0008 mM); (2Z)-3-cyclopropylacrylic acid (IC50: 0.003 mM); (2Z)-3-cyclopropylprop-2-en-1-ol (IC50: 0.0007 mM); (3-cyclopropylpropyl)phosphonic acid (IC50: 0.032 mM); (3S)-3-cyclopropyl-3-hydroxypropanoic acid (IC50: 0.001 mM); (R)-chloro(cyclopropyl)methanol (IC50: 0.0002 mM); (R)-cyclopropyl(phenyl)methanol (IC50: 0.00007 mM); (S)-cyclopropyl(phenyl)methanol (IC50: 0.0009 mM); 1-cyclopropyl-2,2-dimethylpropan-1-ol (IC50: 0.0008 mM); 2-cyclopropyl-N,N-dimethylethanamine (IC50: 0.005 mM); 2-cyclopropylethanol (IC50: 0.0005 mM); 3-cyclopropylpropan-1-ol (IC50: 0.0009 mM); 3-cyclopropylpropanoic acid (IC50: 0.002 mM); 4-cyclopropylbutan-1-ol (IC50: 0.003 mM); 4-cyclopropylbutanoic acid (IC50: 0.016 mM); cyclopropanecarboxylic acid (IC50: 0.001 mM); diethyl [(2R)-2-cyclopropyl-2-hydroxyethyl]phosphonate (IC50: 0.01 mM); diethyl [(3R)-3-cyclopropyl-3-hydroxypropyl]phosphonate (IC50: 0.005 mM); diethyl [(3S)-3-cyclopropyl-3-hydroxypropyl]phosphonate (IC50: 0.004 mM); diethyl [(R)-cyclopropyl(hydroxy)methyl]phosphonate (IC50: 0.01 mM); dimethyl [(3R)-3-cyclopropyl-3-hydroxypropyl]phosphonate (IC50: 0.003 mM); dimethyl [(3S)-3-cyclopropyl-3-hydroxypropyl]phosphonate (IC50: 0.004 mM); ethyl (3S)-3-cyclopropyl-3-hydroxypropanoate (IC50: 0.0003 mM); isolongifolol (IC50: 0.0001 mM); [(1E)-3-cyclopropylprop-1-en-1-yl]phosphonic acid (IC50: 0.041 mM); [(2R)-2-cyclopropyl-2-hydroxyethyl]phosphonic acid (IC50: 0.013 mM); [(3R)-3-cyclopropyl-3-hydroxypropyl]phosphonic acid (IC50: 0.028 mM); [(3S)-3-cyclopropyl-3-hydroxypropyl]phosphonic acid (IC50: 0.018 mM); [(E)-2-cyclopropylvinyl]phosphonic acid (IC50: 0.008 mM); [(R)-cyclopropyl(hydroxy)methyl]phosphonic acid (IC50: 0.018 mM)
IC50: 0.00007 mM for (R)-cyclopropyl(phenyl)methanol (IC50: 0.00007 mM); 0.0001 mM for isolongifolol (IC50: 0.0001 mM); 0.0002 mM for (1R)-1-cyclopropylpropane-1,3-diol (IC50: 0.0002 mM); 0.0002 mM for (R)-chloro(cyclopropyl)methanol (IC50: 0.0002 mM); 0.0002 mM for (1R)-2-chloro-1-cyclopropylethanol (IC50: 0.0002 mM); 0.0002 mM for (1R)-1-cyclopropylpropan-1-ol (IC50: 0.0002 mM); 0.0002 mM for (1S)-1-cyclopropylbut-3-en-1-ol (IC50: 0.0002 mM); 0.0002 mM for (1S)-1-cyclopropyl-2,2-dimethylpropan-1-ol (IC50: 0.0002 mM); 0.0003 mM for ethyl (3S)-3-cyclopropyl-3-hydroxypropanoate (IC50: 0.0003 mM); 0.0003 mM for (1S)-1-cyclopropylpropane-1,3-diol (IC50: 0.0003 mM); 0.0003 mM for (1R)-1-cyclopropylprop-2-en-1-ol (IC50: 0.0003 mM); 0.0004 mM for (1R)-1-cyclopropylbut-3-en-1-ol (IC50: 0.0004 mM); 0.0004 mM for (1R)-1-cyclopropylbut-3-ene-1,3-diol (IC50: 0.0004 mM); 0.0004 mM for (1R)-1-cyclopropyl-2-methylpropan-1-ol (IC50: 0.0004 mM); 0.0004 mM for (1S)-1-cyclopropyl-2-methylpropan-1-ol (IC50: 0.0004 mM); 0.0005 mM for 2-cyclopropylethanol (IC50: 0.0005 mM); 0.0005 mM for (1R)-1-cyclopropylethanol (IC50: 0.0005 mM); 0.0005 mM for (1S)-1-cyclopropylpropan-1-ol (IC50: 0.0005 mM); 0.0006 mM for (1S)-1-cyclopropylprop-2-en-1-ol (IC50: 0.0006 mM); 0.0007 mM for (2Z)-3-cyclopropylprop-2-en-1-ol (IC50: 0.0007 mM); 0.0007 mM for (1S)-1-cyclopropylethanol (IC50: 0.0007 mM); 0.0008 mM for (2E)-3-cyclopropylprop-2-en-1-ol (IC50: 0.0008 mM); 0.0008 mM for 1-cyclopropyl-2,2-dimethylpropan-1-ol (IC50: 0.0008 mM); 0.0009 mM for (1R)-1-cyclopropylbut-3-en-1-ol (IC50: 0.0009 mM); 0.0009 mM for 3-cyclopropylpropan-1-ol (IC50: 0.0009 mM); 0.0009 mM for (S)-cyclopropyl(phenyl)methanol (IC50: 0.0009 mM); 0.001 mM for cyclopropanecarboxylic acid (IC50: 0.001 mM); 0.001 mM for (3S)-3-cyclopropyl-3-hydroxypropanoic acid (IC50: 0.001 mM); 0.002 mM for 3-cyclopropylpropanoic acid (IC50: 0.002 mM); 0.003 mM for 4-cyclopropylbutan-1-ol (IC50: 0.003 mM); 0.003 mM for (2E)-3-cyclopropylacrylic acid (IC50: 0.003 mM); 0.003 mM for (2Z)-3-cyclopropylacrylic acid (IC50: 0.003 mM); 0.003 mM for dimethyl [(3R)-3-cyclopropyl-3-hydroxypropyl]phosphonate (IC50: 0.003 mM); 0.004 mM for dimethyl [(3S)-3-cyclopropyl-3-hydroxypropyl]phosphonate (IC50: 0.004 mM); 0.004 mM for diethyl [(3S)-3-cyclopropyl-3-hydroxypropyl]phosphonate (IC50: 0.004 mM); 0.005 mM for 2-cyclopropyl-N,N-dimethylethanamine (IC50: 0.005 mM); 0.005 mM for diethyl [(3R)-3-cyclopropyl-3-hydroxypropyl]phosphonate (IC50: 0.005 mM); 0.008 mM for [(E)-2-cyclopropylvinyl]phosphonic acid (IC50: 0.008 mM); 0.01 mM for diethyl [(R)-cyclopropyl(hydroxy)methyl]phosphonate (IC50: 0.01 mM); 0.01 mM for diethyl [(2R)-2-cyclopropyl-2-hydroxyethyl]phosphonate (IC50: 0.01 mM); 0.012 mM for (2-cyclopropylethyl)phosphonic acid (IC50: 0.012 mM); 0.013 mM for [(2R)-2-cyclopropyl-2-hydroxyethyl]phosphonic acid (IC50: 0.013 mM); 0.016 mM for 4-cyclopropylbutanoic acid (IC50: 0.016 mM); 0.018 mM for [(R)-cyclopropyl(hydroxy)methyl]phosphonic acid (IC50: 0.018 mM); 0.018 mM for [(3S)-3-cyclopropyl-3-hydroxypropyl]phosphonic acid (IC50: 0.018 mM); 0.028 mM for [(3R)-3-cyclopropyl-3-hydroxypropyl]phosphonic acid (IC50: 0.028 mM); 0.032 mM for (3-cyclopropylpropyl)phosphonic acid (IC50: 0.032 mM); 0.041 mM for [(1E)-3-cyclopropylprop-1-en-1-yl]phosphonic acid (IC50: 0.041 mM)
Localisation: microsome
Source tissue: liver
Names used: UDP-glucuronosyltransferase 2B7

Finel, M.; Li, X.; Gardner-Stephen, D.; Bratton, S.; Mackenzie, P.I.; Radominska-Pandya, A. Human UDP-glucuronosyltransferase 1A5: identification, expression, and activity (2005), J. Pharmacol. Exp. Ther., 315, 1143-1149.
Organisms: Homo sapiens
Protein: UGT1A5 (P35504)
Substrates and products: 1-hydroxypyrene + UDP-glucuronate -> ?; 4-methylumbelliferone + UDP-glucuronate -> UDP + 4-methylumbelliferyl-7-O-beta-D-glucuronide (very low rate of glucuronidation); no glucuronidation of 4-aminobiphenyl, a good substrate for the highly homologous enzymes UGT1A4 and UGT1A3; scopoletin + UDP-glucuronate -> UDP + scopoletin O-glucuronide (very low rate of glucuronidation)
Source tissue: Caco-2 cell (low-level UGT1A5 expression); Hep-G2 cell (low-level UGT1A5 expression); hepatocyte (a low basal level of UGT1A5 expression in cultured hepatocytes. Treatment with rifampicin or 3-methylcholanthrene increases the level of UGT1A5 mRNA); intestine (UGT1A5 expression in various segments of the intestine, high interindividual variability in its level and distribution along the intestine); liver (low-level UGT1A5 expression)
Variants: replacing the first 110 amino acids of UGT1A5, a region that may be involved in substrate binding, with the counterpart segment from UGT1A4 does not increase the 4-aminobiphenyl glucuronidation activity
Cloning: recombinant UGT1A5, expressed in baculovirusinfected insect cells
Names used: UDP-glucuronosyltransferase 1A5

DAndrea, V.; Perez, L.M.; Sanchez Pozzi, E.J. Inhibition of rat liver UDP-glucuronosyltransferase by silymarin and the metabolite silibinin-glucuronide (2005), Life Sci., 77, 683-692.
Organisms: Rattus norvegicus
Protein: Ugt1a1 (Q64550)
Substrates and products: UDP-glucuronate + p-nitrophenol -> UDP + 4-nitrophenyl-alpha-D-glucuronide; UDPglucuronate + bilirubin -> ?
Inhibitors (-): silibinin-glucuronide (cmpetitive; competitive); silymarin (competitive)
Ki: Ki-value for silibinin-glucuronide at 37°C, pH 7.8 is 0.016 mg/ml; Ki-value for silibinin-glucuronide at 37°C, pH 8.0 is 0.014 mg/m. Ki-value for silymarin at 37°C, pH 8.0 is 0.051 mg/ml
Localisation: microsome
Source tissue: liver
Names used: bilirubin-specific UDPGT isozyme 1; HUG-BR1; phenol-metabolizing UDP-glucuronosyltransferase; UDP-glucuronosyltransferase 1A1; UDP-glucuronosyltransferase 1A6; UDPGT; UGT-1A; UGT-1F; UGT1-01; UGT1-06; UGT1.1; UGT1.6; UGT1A; UGT1A1; UGT1A6; UGT1F

Gardner-Stephen, D.A.; Gregory, P.A.; Mackenzie, P.I. Identification and characterization of functional hepatocyte nuclear factor 1-binding sites in UDP-glucuronosyltransferase genes (2005), Methods Enzymol., 400, 22-46.
Organisms: Homo sapiens, Rattus norvegicus
Protein: UGT1A6 (P19224) [Homo sapiens]; Ugt1a6 (P08430) [Rattus norvegicus]
Substrates and products: acetaminophen + UDP-glucuronate -> ? [Rattus norvegicus]; acetaminophen + UDP-glucuronate -> ? (with human UGT1A6, only monoglucuronides are formed, which, however, can be converted to diglucuronides by UGT1A9) [Homo sapiens]; benzo[a]pyrene 3,6-diphenol + UDP-glucuronate -> ? (converted readily to mono- and diglucuronides) [Rattus norvegicus]; serotonin + UDP-glucuronate -> UDP + 3-(2-aminoethyl)-1H-indol-5-yl beta-D-glucuronide [Rattus norvegicus]; serotonin + UDP-glucuronate -> UDP + 3-(2-aminoethyl)-1H-indol-5-yl beta-D-glucuronide (highly selective substrate of UGT1A6 in human liver microsomes, with human UGT1A6, only monoglucuronides are formed, which, however, can be converted to diglucuronides by UGT1A9) [Homo sapiens]
KM: 2 mM for acetaminophen [Homo sapiens]
Localisation: microsome [Homo sapiens, Rattus norvegicus]
Source tissue: brain [Homo sapiens]; brain (mostly in the hippocampus and cerebellum) [Rattus norvegicus]; Caco-2 cell [Homo sapiens]; colon [Homo sapiens, Rattus norvegicus]; duodenum [Homo sapiens, Rattus norvegicus]; esophagus [Rattus norvegicus]; intestine [Homo sapiens, Rattus norvegicus]; jejunum [Homo sapiens, Rattus norvegicus]; kidney [Homo sapiens, Rattus norvegicus]; larynx [Homo sapiens]; liver [Rattus norvegicus]; liver (constitutively expressed with high interindividual variability of human liver enzyme levels is due to a number of influences, including genetic, tissue-specific, and environmental factors. Homo- and heterozygotic expression of UGT1A6 alleles markedly affects enzyme activity. HNF1 may be responsible for tissue-specific UGT1A6 expression. Multiple environmental factors controll UGT1A6 expression, including the pregnane X receptor, the constitutive androstane receptor, the aryl hydrocarbon receptor, and Nrf2, a bZIP transcription factor mediating stress responses) [Homo sapiens]; lung [Homo sapiens, Rattus norvegicus]; ovary [Rattus norvegicus]; stomach [Homo sapiens, Rattus norvegicus]; testis [Homo sapiens, Rattus norvegicus]
Names used: UGT1A6 [Homo sapiens, Rattus norvegicus]

Tian, H.; Ou, J.; Strom, S.C.; Venkataramanan, R. Activity and expression of various isoforms of uridine diphosphate glucuronosyltransferase are differentially regulated during hepatic regeneration in rats (2005), Pharm. Res., 22, 2007-2015.
Organisms: Rattus norvegicus
Protein: Ugt2b (P08541), Ugt2b1 (P09875), Ugt1a2 (P20720), Ugt2b15 (P36511), Ugt2b7 (Q62789), Ugt1a1 (Q64550), Ugt1a8 (Q64634), Ugt1a3 (Q64637), Ugt1a5 (Q64638)
Substrates and products: (-)-borneol + UDP-glucuronate -> UDP + (-)-borneol-O-alpha-D-glucuronide; androsterone + UDP-glucuronate -> ?; estradiol + UDP-glucuronate -> ?; morphine + UDP-glucuronate -> ?
Localisation: microsome
Source tissue: liver (both the activity and mRNA expression of UG2T2B12 are decreased after initiation of hepatic regeneration and recovered completely by day 6); liver (both the activity and mRNA expression of UGT2B2 are decreased after initiation of hepatic regeneration and recovered completely by day 6); liver (expression of UGT1A5 mRNA is not altered by partial hepatectomy); liver (expression of UGT1A8 mRNA is not altered by partial hepatectomy); liver (expression of UGT2B8 mRNA is down-regulated during hepatic regeneration); liver (mRNA expression of UGT1A2 is increased during hepatic regeneration); liver (mRNA expression of UGT1A3 is increased during hepatic regeneration); liver (the activity of UGT1A1 is decreased 24 h and 6 days after partial hepatectomy and recovered by day 14. The mRNA expression of UGT1A1 is also decreased 24 h and 6 days after initiation of regeneration and returns to normal level by day 14); liver (the activity of UGT2B1 is decreased 24 h after partial hepatectomy. The mRNA expression of UGT2B1 is also decreased 24 h after regeneration and returns back to normal level by day 6)
Names used: UGT1A1; UGT1A2; UGT1A3; UGT1A5; UGT1A8; UGT2B1; UGT2B12; UGT2B2; UGT2B8

Caspersen, C.S.; Reznik, B.; Weldy, P.L.; Abildskov, K.M.; Stark, R.I.; Garland, M. Molecular cloning of the baboon UDP-glucuronosyltransferase 1A gene family: evolution of the primate UGT1 locus and relevance for models of human drug metabolism (2007), Pharmacogenet. Genomics, 17, 11-24.
Organisms: Homo sapiens, Papio anubis
Protein: isozymes UGT1 and UGT2 [Homo sapiens]; UGT1A10B (Q20CK6), UGT1A8 (Q20CK7), UGT1A10A (Q20CK8), UGT1A9 (Q20CK9), UGT1A7 (Q20CL0), UGT1A6 (Q20CL1), UGT1A5B (Q20CL2), UGT1A5A (Q20CL3), UGT1A4 (Q20CL4), UGT1A2A (Q20CL5), UGT1A1 (Q20CL6) (UGT1A10B (Q20CK6): isozyme UGT1A10B; gene UGT1A10B; UGT1A8 (Q20CK7): isozyme UGT1A8; gene UGT1A8; UGT1A10A (Q20CK8): isozyme UGT1A10A; gene UGT1A10A; UGT1A9 (Q20CK9): isozyme UGT1A9; gene UGT1A9; UGT1A7 (Q20CL0): isozyme UGT1A7; gene UGT1A7; UGT1A6 (Q20CL1): isozyme UGT1A6; gene UGT1A6; UGT1A5B (Q20CL2): isozyme UGT1A5B; gene UGT1A5B; UGT1A5A (Q20CL3): isozyme UGT1A5A; gene UGT1A5A; UGT1A4 (Q20CL4): isozyme UGT1A4; gene UGT1A4; UGT1A2A (Q20CL5): isozyme UGT1A2A; gene UGT1A2A; UGT1A1 (Q20CL6): isozyme UGT1A1; gene UGT1A1) [Papio anubis]
Natural substrates and products: glucuronidation by the UDP glucuronosyltransferase 1A enzymes is a major pathway for elimination of drugs and endogenous substances, such as bilirubin [Homo sapiens, Papio anubis]; UDP-glucuronic acid + bilirubin -> UDP + bilirubin-glucuronoside [Papio anubis]; UDP-glucuronic acid + bilirubin -> UDP + bilirubin-glucuronoside (UGT1A1) [Homo sapiens]
Substrates and products: acetaminophen + UDP-glucuronate -> ? [Papio anubis]; serotonin + UDP-glucuronate -> UDP + 3-(2-aminoethyl)-1H-indol-5-yl beta-D-glucuronide [Papio anubis]; UDP-glucuronate + 1-naphthol -> UDP + beta-D-glucuronosyl-(1-naphthol) [Papio anubis]; UDP-glucuronate + 4-methylumbelliferone -> UDP + beta-D-glucuronosyl-(4-methylumbelliferone) [Papio anubis]; UDP-glucuronate + 4-nitrophenol -> UDP + 4-nitrophenyl beta-D-glucuronide [Papio anubis]; UDP-glucuronate + buprenorphine -> UDP + buprenorphine glucuronide [Papio anubis]; UDP-glucuronic acid + bilirubin -> bilirubin glucuronoside + UDP [Papio anubis]
Localisation: microsome [Homo sapiens, Papio anubis]
Source tissue: gastrointestinal tract (isozymes UGT1 and UGT2) [Homo sapiens]; ileum [Papio anubis]; ileum (isozyme UGT1A7) [Papio anubis]; ileum (isozyme UGT1A8) [Papio anubis]; ileum (isozyme UGT1A10A) [Papio anubis]; ileum (isozyme UGT1A10B) [Papio anubis]; ileum (isozyme UGT1A4) [Papio anubis]; ileum (isozyme UGT1A5A) [Papio anubis]; ileum (isozyme UGT1A5B) [Papio anubis]; kidney (isozymes UGT1 and UGT2) [Homo sapiens]; liver [Papio anubis]; liver (isozyme UGT1A1) [Papio anubis]; liver (isozyme UGT1A9) [Papio anubis]; liver (isozyme UGT1A2A) [Papio anubis]; liver (isozyme UGT1A6) [Papio anubis]; liver (isozymes UGT1 and UGT2) [Homo sapiens]
Variants: A235V (C704T, naturally occuring polymorphism of isozyme UGT1A4) [Papio anubis]; A26V (C77T, naturally occuring polymorphism of isozyme UGT1A5B) [Papio anubis]; A432G (naturally occuring polymorphism of isozyme UGT1A10A) [Papio anubis]; A483G (naturally occuring polymorphism of isozyme UGT1A4) [Papio anubis]; A498T (G1492A, naturally occuring polymorphism of isozyme UGT1A4) [Papio anubis]; A58V (C173T, naturally occuring polymorphism of isozyme UGT1A2A) [Papio anubis]; A7G (C20G, naturally occuring polymorphism of isozyme UGT1A6) [Papio anubis]; A966C (naturally occuring polymorphism of isozyme UGT1A4) [Papio anubis]; A966C (naturally occuring polymorphism of isozyme UGT1A5A) [Papio anubis]; C117T (naturally occuring polymorphism of isozyme UGT1A2A) [Papio anubis]; C1494T (naturally occuring polymorphism of isozyme UGT1A1) [Papio anubis]; C1497T (naturally occuring polymorphism of isozyme UGT1A5A) [Papio anubis]; C1545T (naturally occuring polymorphism of isozyme UGT1A5A) [Papio anubis]; C489T (naturally occuring polymorphism of isozyme UGT1A10A) [Papio anubis]; C639T (naturally occuring polymorphism of isozyme UGT1A5A) [Papio anubis]; C663T (naturally occuring polymorphism of isozyme UGT1A9) [Papio anubis]; C702T (naturally occuring polymorphism of isozyme UGT1A4) [Papio anubis]; C966A (naturally occuring polymorphism of isozyme UGT1A5B) [Papio anubis]; G12C (naturally occuring polymorphism of isozyme UGT1A6) [Papio anubis]; G1368T (naturally occuring polymorphism of isozyme UGT1A5B) [Papio anubis]; G174A (naturally occuring polymorphism of isozyme UGT1A5A) [Papio anubis]; G399A (naturally occuring polymorphism of isozyme UGT1A10A) [Papio anubis]; G720A (naturally occuring polymorphism of isozyme UGT1A10A) [Papio anubis]; G804A (naturally occuring polymorphism of isozyme UGT1A4) [Papio anubis]; H225D (C673G, naturally occuring polymorphism of isozyme UGT1A5A) [Papio anubis]; K30N (G90C, naturally occuring polymorphism of isozyme UGT1A2A) [Papio anubis]; M214V (A640G, naturally occuring polymorphism of isozyme UGT1A5A) [Papio anubis]; N276S (A827G, naturally occuring polymorphism of isozyme UGT1A9) [Papio anubis]; P219T (C655A, naturally occuring polymorphism of isozyme UGT1A6) [Papio anubis]; R516W (C1546T, naturally occuring polymorphism of isozyme UGT1A4) [Papio anubis]; R51S (G153T, naturally occuring polymorphism of isozyme UGT1A7) [Papio anubis]; R91H (G272A, naturally occuring polymorphism of isozyme UGT1A4) [Papio anubis]; T1368G (naturally occuring polymorphism of isozyme UGT1A5A) [Papio anubis]; T1497C (naturally occuring polymorphism of isozyme UGT1A4) [Papio anubis]; T1545C (naturally occuring polymorphism of isozyme UGT1A5B) [Papio anubis]; T646C (naturally occuring polymorphism of isozyme UGT1A5B) [Papio anubis]; T702C (naturally occuring polymorphism of isozyme UGT1A5B) [Papio anubis]; T750C (naturally occuring polymorphism of isozyme UGT1A4) [Papio anubis]; T750C (naturally occuring polymorphism of isozyme UGT1A5A) [Papio anubis]; V24G (T71G, naturally occuring polymorphism of isozyme UGT1A6) [Papio anubis]; V56F (G166T, naturally occuring polymorphism of isozyme UGT1A9) [Papio anubis]; W512R (C1534T, naturally occuring polymorphism of isozyme UGT1A10A) [Papio anubis]; Y216H (T648C, naturally occuring polymorphism of isozyme UGT1A5B) [Papio anubis]
pH optimum: 7.4 (assay at) [Papio anubis]
Temperature optimum: 37 °C (assay at) [Papio anubis]
Cloning: expressed in HEK293 cells [Papio anubis]; UGT1 gene locus, exon organization, DNA and amino acid sequence determination and analysis, phylogenetic analysis, expression in HEK-293 cells, overview [Papio anubis]
Names used: the enzyme belongs to the UDP-glucuronosyltransferase 1A gene family [Homo sapiens, Papio anubis]; UDP-glucuronosyltransferase 1A [Papio anubis]; UGT 1A1 [Papio anubis]; UGT1A10A [Papio anubis]; UGT1A10B [Papio anubis]; UGT1A2A [Papio anubis]; UGT1A4 [Papio anubis]; UGT1A5A [Papio anubis]; UGT1A5B [Papio anubis]; UGT1A6 [Papio anubis]; UGT1A7 [Papio anubis]; UGT1A8 [Papio anubis]; UGT1A9 [Papio anubis]

Kurkela, M.; Patana, A.S.; Mackenzie, P.I.; Court, M.H.; Tate, C.G.; Hirvonen, J.; Goldman, A.; Finel, M. Interactions with other human UDP-glucuronosyltransferases attenuate the consequences of the Y485D mutation on the activity and substrate affinity of UGT1A6 (2007), Pharmacogenet. Genomics, 17, 115-126.
Organisms: Homo sapiens
Protein: UGT1A6 (P19224), UGT1A1 (P22309)
Substrates and products: 1-naphthol + UDP-glucuronate -> UDP + naphth-1-yl-beta-D-glucuronide; serotonin + UDP-glucuronate -> UDP + 3-(2-aminoethyl)-1H-indol-5-yl beta-D-glucuronide (coexpression of UGT1A6 with UGT2B7 influences wild-type UGT1A6, increasing the normalized activity of UGT1A6)
Variants: Y485D (mutation lowers the normalized glucuronidation rate to 6% when the aglycone substrate is 1-naphthol. Km of the mutant enzyme for UDP-glucuronic acid is about 50 times higher than in UGT1A6. Coexpression of UGT1A6(Y485D) with UGT1A4 lowers the Km for UDP-glucuronic acid to the level of UGT1A6); Y486D (mutation lowers the normalized glucuronidation rate to 13% when the aglycone substrate is 1-naphthol)
Subunits: hetero-oligomerization may play an important role in UDP-glucuronosyltransferases activity
Cloning: UGT1A1 that contains the Y486D mutation (1A1 numbering) is expressed as His-tagged protein in thebaculovirus-infected insect cells; UGT1A6 that contains the Y485D is expressed as His-tagged protein in thebaculovirus-infected insect cells
Names used: UGT1A1; UGT1A6